LHRH, Ala(6)-Gly(10)-ethylamide-
Rattus norvegicus, Comparative Toxicogenomics Database, MeSH C083781

LHRH, Ala(6)-Gly(10)-ethylamide- results in decreased expression of protein:
- Atp6v1b2 (PMID 12297525)
